Dpep2 (MGI:MGI:2442042)
Organism: Mus musculus
Type: Gene Ontology causal activity model

Annotated activities:
- Dpep2 has exopeptidase activity [direct assay: PMID 12738806]